Reaction: phosphatidylethanolamine + H2O = R total 2 position + 1-Dihomo-Linolenoylglycerophosphoethanolamine (20:3, Delta 8, 11, 14)
Not balanced or not checked.

The same reaction in each source database:
- BiGG: H+ + R total 2 position + 1-Dihomo-Linolenoylglycerophosphoethanolamine (20:3, Delta 8, 11, 14) = H2O H2O + Phosphatidylethanolamine (homo sapiens)

Names: Formation of 1-Dihomo-Linolenoylglycerophosphoethanolamine (20:3, Delta 8, 11, 14) by Phospholipase A2

Source identifiers: BiGG PEDH203_HSPLA2
MetaNetX MNXR160505
